Relations of Homo sapiens BPNT2 in Comparative Toxicogenomics Database, through Pathway Commons
This database curates links between chemicals and genes. Its gene-to-gene pairs are inferred by rule, often only because both genes are linked to the same chemical, so the cited papers may not show a direct effect.

BPNT2 has its expression controlled by INS [PMID 28628672]; NOG [PMID 27188386].
BPNT2 is affected by (-)-epigallocatechin 3-gallate [PMID 22079256]; 17beta-estradiol [PMID 31614463]; 3-isobutyl-1-methyl-7H-xanthine [PMID 28628672]; 4,4'-sulfonyldiphenol [PMID 28628672]; Bisphenol B [PMID 34186270]; CGP 52608 [PMID 28238834]; N(alpha)-methyl-L-tryptophan [PMID 31054353]; Resveratrol [PMID 23557933]; aristolochic acid A [PMID 33212167]; benzo[a]pyrene [PMID 26238291]; bisphenol A [PMID 28628672, 31601247, 34186270]; bisphenol F [PMID 28628672]; butanal [PMID 26079696]; cadmium atom [PMID 35301059]; carbamazepine [PMID 25979313]; cisplatin [PMID 27594783]; cytarabine [PMID 21198554]; dexamethasone [PMID 28628672]; dorsomorphin [PMID 27188386]; doxorubicin [PMID 29803840]; ethyl methanesulfonate [PMID 23649840]; formaldehyde [PMID 23649840]; hydrogen peroxide [PMID 20044591]; indometacin [PMID 28628672]; ivermectin [PMID 32959892].
BPNT2 is affected by nickel atom [PMID 24768652, 25583101]; paracetamol [PMID 22230336]; phenylmercury acetate [PMID 26272509, 27188386]; potassium chromate [PMID 22079256]; sodium arsenite [PMID 22714537, 28595984]; valproic acid [PMID 17292431, 23179753, 24383497, 24935251, 25192806, 25979313 and 3 more].
BPNT2 is in a complex with RORA.